Pathway figure: Differences in Whole Blood Gene Expression Associated with Infection Time-Course and Extent of Fetal Mortality in a Reproductive Model of Type 2 Porcine Reproductive and Respiratory Syndrome Virus (PRRSV) Infection
Paper: Differences in Whole Blood Gene Expression Associated with Infection Time-Course and Extent of Fetal Mortality in a Reproductive Model of Type 2 Porcine Reproductive and Respiratory Syndrome Virus (PRRSV) Infection. Jamie M. Wilkinson, et al. PLoS One. 2016;11(4):e0153615. PMC4836665, F3
Possible Homo sapiens genes, matched automatically to the figure's text: CD28, FYN, SHB, GRB2, ITK, CSK, SLK, CDC20, APC, FZR1, RAD21, SMC3

Caption: (A) T cell receptor signaling pathway from Ingenuity Pathway Analysis showing genes that are upregulated (red) on D6 compared to D2 in whole blood of PRRSV-inoculated gilts. Color intensity indicates magnitude of differential expression. (B) Plot of mean T cell (CD3+ve) number for the 16 experimental gilts during the first six days of infection showing the rebound in T cell numbers between day 2 and day 6 post-infection. Cell counts were obtained from a previously published dataset []. Asterisks indicate significant cell count differences between successive time-points (P<0.001). (C) Mitosis signaling pathways from Ingenuity Pathway Analysis showing genes that are upregulated (red) on D6 compared to D2. Color intensity indicates magnitude of differential expression. The data suggest that mitosis is at least partly responsible for the rebound in T cell numbers between D2 and D6 post-inoculation.
